Curated chemical-gene interactions, Comparative Toxicogenomics Database
Organism: Homo sapiens

The compound results in decreased phosphorylation of protein:
- MAPK1, MAPK3 (PMID 23527233)
- EGFR (PMID 21967610)

The compound results in increased expression of mRNA:
- CCL2, CXCL10 (PMID 21967610)

The compound affects the localization of protein:
- EGFR (PMID 21967610)

The compound affects the localization of protein modified form:
- EGFR (PMID 21967610)

Interactions in context:
- [the compound co-treated with Paclitaxel] results in increased expression of BAD protein (PMID 16413505)
- [the compound co-treated with Paclitaxel] results in increased cleavage of and results in increased activity of CASP3 protein (PMID 16413505)
- the compound results in increased expression of and results in increased secretion of CCL2 protein (PMID 21967610)
- polydatin inhibits the reaction [the compound results in increased expression of CCL2 mRNA] (PMID 21967610)
- Quercetin inhibits the reaction [the compound results in increased expression of CCL2 mRNA] (PMID 21967610)
- Resveratrol inhibits the reaction [the compound results in increased expression of CCL2 mRNA] (PMID 21967610)
- [the compound co-treated with Paclitaxel] results in increased expression of CDKN1A protein (PMID 16413505)
- acteoside inhibits the reaction [the compound results in increased secretion of CXCL10 protein] (PMID 21967610)
- the compound results in increased expression of and results in increased secretion of CXCL10 protein (PMID 21967610)
- polydatin inhibits the reaction [the compound results in increased expression of CXCL10 mRNA] (PMID 21967610)
- Quercetin inhibits the reaction [the compound results in increased expression of CXCL10 mRNA] (PMID 21967610)
- Resveratrol inhibits the reaction [the compound results in increased expression of CXCL10 mRNA] (PMID 21967610)
- Resveratrol inhibits the reaction [the compound results in increased secretion of CXCL10 protein] (PMID 21967610)
- the compound inhibits the reaction [Resveratrol results in increased expression of CXCL8] (PMID 23527233)
- [the compound co-treated with Paclitaxel] affects the localization of CYCS protein (PMID 16413505)
- [the compound co-treated with Paclitaxel] results in decreased phosphorylation of EGFR protein (PMID 16413505)
- the compound inhibits the reaction [Resveratrol results in increased phosphorylation of EGFR protein] (PMID 23527233)
- the compound inhibits the reaction [TGFA protein affects the localization of EGFR protein] (PMID 21967610)
- the compound inhibits the reaction [TGFA protein affects the localization of EGFR protein modified form] (PMID 21967610)
- the compound inhibits the reaction [2,2',4,6,6'-pentachlorobiphenyl results in increased phosphorylation of JAK3 protein] (PMID 16778083)
- [the compound co-treated with Paclitaxel] results in decreased phosphorylation of and results in decreased activity of MAPK1 protein (PMID 16413505)
- the compound inhibits the reaction [2,2',4,6,6'-pentachlorobiphenyl results in increased phosphorylation of MAPK1 protein] (PMID 16778083)
- the compound inhibits the reaction [Resveratrol results in increased phosphorylation of MAPK1 protein] (PMID 23527233)
- [the compound co-treated with Paclitaxel] results in decreased phosphorylation of and results in decreased activity of MAPK3 protein (PMID 16413505)
- the compound inhibits the reaction [2,2',4,6,6'-pentachlorobiphenyl results in increased phosphorylation of MAPK3 protein] (PMID 16778083)
- the compound inhibits the reaction [Resveratrol results in increased phosphorylation of MAPK3 protein] (PMID 23527233)
- the compound inhibits the reaction [2,2',4,6,6'-pentachlorobiphenyl results in increased phosphorylation of MAPK8 protein] (PMID 16778083)
- the compound inhibits the reaction [2,2',4,6,6'-pentachlorobiphenyl results in increased expression of MMP3 mRNA] (PMID 29535049)
- [the compound co-treated with Paclitaxel] results in increased expression of TP53 protein (PMID 16413505)

Compound: PD168393 (MeSH C509204)
